MNXR110983: 2'-hydroxybiphenyl-2-sulfinate sulfohydrolase

Reaction: H(+) (MNXM1) + biphenyl-2-ol (MNXM2216) + sulfite (MNXM726339) = 2'-hydroxybiphenyl-2-sulfinate (MNXM3798) + H2O (WATER)
Mass and charge balanced.
Compounds:
- H(+) (MNXM1; mnx:PROTON), H, charge 1, SMILES [H+]
- biphenyl-2-ol (MNXM2216; chebi:17043), C12H10O, charge 0, SMILES OC1=C(C2=CC=CC=C2)C=CC=C1
- sulfite (MNXM726339; chebi:17359), O3S, charge -2, SMILES O=S([O-])[O-]
- 2'-hydroxybiphenyl-2-sulfinate (MNXM3798; chebi:18218), C12H9O3S, charge -1, SMILES O=S([O-])C1=CC=CC=C1C1=CC=CC=C1O
- H2O (WATER; mnx:WATER), H2O, charge 0, SMILES [H]O[H]
EC numbers: 3.13.1.3 (2'-hydroxybiphenyl-2-sulfinate desulfinase)

The same reaction in each source database:
- KEGG R07311 (2'-hydroxybiphenyl-2-sulfinate sulfohydrolase): 2'-Hydroxybiphenyl-2-sulfinate + H2O <=> 2-Hydroxybiphenyl + Sulfite
- MetaCyc RXN-624: 2'-hydroxybiphenyl-2-sulfinate + H2O => H+ + sulfite + 2-hydroxybiphenyl
- Rhea 12945: 2'-hydroxybiphenyl-2-sulfinate + H2O = biphenyl-2-ol + sulfite + H(+)
- ModelSEED rxn05060 (2'-hydroxybiphenyl-2-sulfinate sulfohydrolase; 2'-hydroxybiphenyl-2-sulfinate desulfinase; 2-(2'-hydroxyphenyl)benzenesulfinate desulfinase; 2-(2-hydroxyphenyl) benzenesulfinate sulfohydrolase; 2-(2-hydroxyphenyl) benzenesulfinate:H2O hydrolase; 2-(2-hydroxyphenyl)benzenesulfinate desulfinase; 2-(2-hydroxyphenyl)benzenesulfinate hydrolase; DszB; HBPSi desulfinase; HPBS desulfinase; R07311; gene dszB-encoded hydrolase): H2O + 2'-Hydroxybiphenyl-2-sulfinate = Sulfite + 2-Biphenylol
